Pathway figure: Diversity and Synthesis of Ceramides
Paper: Role of Ceramides in the Pathogenesis of Diabetes Mellitus and its Complications. Nawajes Mandal, et al. J Diabetes Complications. ;35(2):107734-107734. PMC8663915, F1

Caption: Synthesis of ceramide occurs via three main pathways, each of which utilizes enzymes with multiple isoforms, pathway-specific localization, and/or reactants with variable R-groups to yield a diverse array of Ceramide species with unique bioactivity. The De Novo Pathway occurs in the endoplasmic reticulum and begins with rate-limiting Serine Palmitoyltransferase-catalyzed condensation of Palmitoyl-CoA and L-Serine to form 3-keto-Sphinganine, which is then reduced to Sphinganine by 3-keto-Sphinganine Reductase. Ceramide Synthases 1-6 add a fatty acid chain (blue) of variable length (R) to form Dihydroceramide, which is then is converted to Ceramide by Dihydroceramide Desaturase and transported to the Golgi. The Sphingomyelinase Pathway hydrolyzes Sphingomyelin to Ceramide via acid or neutral Sphingomyelinases 1-5, which are found in the plasma membrane, cytosol, mitochondria, endosomes, and lysosomes, . The Salvage Pathway breaks down complex sphingolipids such as gangliosides in endo-lysosomal compartments to Sphingosine, which may then be transported to the ER and reacylated to Ceramide by Ceramide Synthases 1-5. Alternatively, Sphingosine (R1 = H) may be phosphorylated at R1 to Sphingosine-1-Phosphate by Sphingosine Kinase–. Ceramide may be phosphorylated at R1 by Ceramide Kinase to generate Ceramide-1-Phosphate, or it may be glycosylated to form Cerebrosides (Glucosylceramides and Galactosylceramides). Addition of a Galactose residue to a Glucosylceramide yields a Lactosylceramide, which may be further glycosylated or acquire sialic acid residues at various sites (Gn, Gn+1..) to form Gangliosides.
